MNXR179091: TRANS-RXNBWI-115630.ce.maizeexp.UDP-L-RHAMNOSE_UDP-L-RHAMNOSE

Reaction: UDP-beta-L-rhamnose [side 1] = UDP-beta-L-rhamnose [side 2]
Mass and charge balanced. Transport between compartments.
Compounds:
- UDP-beta-L-rhamnose (MNXM1104675; chebi:83836), C15H22N2O16P2, charge -2, SMILES C[C@@H]1O[C@H](OP(=O)([O-])OP(=O)([O-])OC[C@H]2O[C@@H](N3C=CC(=O)NC3=O)[C@H](O)[C@@H]2O)[C@H](O)[C@H](O)[C@H]1O

The same reaction in each source database:
- ModelSEED rxn29912 (TRANS-RXNBWI-115630.ce.maizeexp.UDP-L-RHAMNOSE_UDP-L-RHAMNOSE): UDP-L-rhamnose [outside] = UDP-L-rhamnose [inside]
- ModelSEED rxn38781 (TRANS-RXNBWI-115630.cg.maizeexp.UDP-L-RHAMNOSE_UDP-L-RHAMNOSE): UDP-L-rhamnose [inside] = UDP-L-rhamnose [outside]
